SCT signalling
Organism: Mus musculus
Source: CellChatDB v2

Ligand -> receptor pairs (+ joins subunits):
1. Sct -> Sctr (secreted signaling; KEGG: mmu04080)

Ligand-side genes: Sct (Secretin)
Receptor genes: Sctr (Secretin receptor)